B3gnt7 (MGI:MGI:2384394)
Organism: Mus musculus
Type: Gene Ontology causal activity model

Annotated activities:
- B3gnt7 has acetylglucosaminyltransferase activity [PMID 12061784]
- B3gnt7 acts causally upstream of or within glycoprotein biosynthetic process [PMID 12061784]